LBX1 (ladybird homeobox 1)
Homo sapiens, CollecTRI2

Regulator class: DNA-binding transcription factor
Content: signed links from curated resources and from text mining of abstracts (ExTRI2); counts in brackets are statements of an increase or a decrease

Activated targets (13):
- SNAI1 (snail family transcriptional repressor 1): ExTRI2, SIGNOR (3 up, 0 down); PMID 19651985
- KLHDC2 (kelch domain containing 2): ExTRI2; PMID 16860314
- CHMP2B (charged multivesicular body protein 2B): ExTRI2; PMID 23284619
- ZEB1 (zinc finger E-box binding homeobox 1): ExTRI2, SIGNOR, NTNU Curated (5 up, 0 down); PMID 19651985, 23943797
- ZEB2 (zinc finger E-box binding homeobox 2): ExTRI2; PMID 19651985
- SST (somatostatin): ExTRI2, GEREDB; PMID 18634777
- TGFB2 (transforming growth factor beta 2): ExTRI2; PMID 19651985
- NPY (neuropeptide Y): ExTRI2; PMID 18634777
- PAX7 (paired box 7): ExTRI2; PMID 18003701
- GGTA1 (glycoprotein alpha-galactosyltransferase 1 (inactive)): ExTRI2; PMID 18634777
- GBX1 (gastrulation brain homeobox 1): ExTRI2; PMID 16193514
- SATB2 (SATB homeobox 2): ExTRI2; PMID 15733084
- LMX1A (LIM homeobox transcription factor 1 alpha): ExTRI2; PMID 12358782

Repressed targets (3):
- MET (MET proto-oncogene, receptor tyrosine kinase): ExTRI2; PMID 10603357
- MYOD1 (myogenic differentiation 1): ExTRI2; PMID 18003701
- PAX3 (paired box 3): ExTRI2 (0 up, 2 down); PMID 12358782

Targets with no sign in the literature, given a positive sign by the database's default rules (1):
- SKOR1 (SKI family transcriptional corepressor 1): ExTRI2; PMID 15528197
